Pathway figure: Origin of B-cell-associated malignant tumors and the anti-tumor mechanisms of HDAC6 inhibitors
Paper: Histone Deacetylase 6 as a Therapeutic Target in B cell-associated Hematological Malignancies. Jia Yang, et al. Front Pharmacol. 2020;11:971. PMC7333221, Figure 1
Text mining of the figure suggests these Homo sapiens genes: HDAC6, PDC, FOXO1, CTNNB1

Caption: Origin of B-cell-associated malignant tumors and the anti-tumor mechanisms of HDAC6 inhibitors. (A) B lymphocytes originate from HSCs in bone marrow. CLPs undergo Pro-B cells, Pre-B cells, immature B cells stages and then transfer to the secondary lymphoid tissues (lymph nodes) via blood vessel. Naive B cells continue to develop into plasma cells or memory B cells after antigen stimulation. Abnormalities in different stages of B cell development can lead to different malignant events. MCL, mantle cell lymphoma; BL, Burkitt lymphoma; GCB DLBCL, germinal center B cell-like diffuse large B cell lymphoma; ABC DLBCL, activated B cell–like diffuse large B cell lymphoma; FL, follicular lymphoma; MM, multiple myeloma. (B) HDAC6 can promote c-Myc expression by upregulating FOXO1 or β-catenin. At the same time c-Myc can promote HDAC6 expression, thereby promoting the survival of tumor cells. The simultaneous target of c-Myc and HDAC6 can effectively induce apoptosis of tumor cells. (C) HDAC6 is involved in the aggresomal pathway of protein degradation. HDAC6 inhibitors cause ER stress by inhibiting this pathway. In addition, HDAC6 can induce UPR by directly targeting GRP78, and ultimately induce apoptosis. (D) MM cells achieve immune escape through the PD-1/PD-L1 axis. HDAC6 inhibitors can inhibit the expression of PD-L1 and PD-1, thereby promoting tumor cell death. (E) Tumor cells can survive by upregulating cell survival signaling pathways such as NF-κB, MAPK, and PI3K/AKT pathways. HDAC6 inhibitors can promote apoptosis by inhibiting these signaling pathways.
